TLE3: innate immunity interactions
Curated in InnateDB. Organism: Homo sapiens.

- APP physically associates with TLE3 (physical association). protein array, PMID 21832049